bry (ZFIN:ZDB-GENE-070117-2494)
GO-CAM causal activity model. Organism: Danio rerio.

Annotated activities:
- ZDB-GENE-070117-2494 acts causally upstream of or within developmental pigmentation [mutant phenotype: PMID 9007256]
- ZDB-GENE-070117-2494 acts causally upstream of or within pigmentation [mutant phenotype: PMID 9007256]